allysine
Oryzias latipes, Comparative Toxicogenomics Database, MeSH C000061

Effects on cell and tissue processes:
- [bisphenol A affects amino acid metabolic process] which results in increased abundance of allysine, in Ovary (PMID 37581432)
